# (Gal)2 (Glc)1 (GlcNAc)2 (Kdo)1 (Lgro-manHep)2 (Neu5Ac)1
KEGG glycan G04446

Properties:
  Mass: 1806.6
  Composition: (Gal)2 (Glc)1 (GlcNAc)2 (Kdo)1 (Lgro-manHep)2 (Neu5Ac)1

Cross-references:
  CCSD
  GlyTouCan: G34795TM
  JCGGDB: JCGG-STR010959

References:
  Kogan G et al. Structural basis of the Neisseria meningitidis immunotypes including the L4 and L7 immunotypes. Carbohydr Res 298:191-9 (1997) PMID:9090813
